FabT regulon
Lactobacillus helveticus DPC 4571, RegPrecise 3

Biological process: Fatty acid biosynthesis
Effector: Long-chain acyl-ACP
Regulator family: MarR
Regulog: FabT - Lactobacillaceae
Regulator type: Transcription factor
Regulation mode: repressor
Size: 1 genes in 1 operons
Method: comparative genomics reconstruction; positions are relative to the first gene's start codon

Regulated operons:
Operon fabA
  Site: AGTTTGATATTCAAACT at -153 (score 5.1)
  fabA (lhv_1933): (3R)-hydroxymyristoyl-[acyl carrier protein] dehydratase (EC 4.2.1.-)
